# Congenital disorder of glycosylation
Organism: Homo sapiens
Source: UniProt keyword, keyword

Members (56):
- ALG1, ALG11, ALG12, ALG13, ALG2, ALG3, ALG6, ALG8, ALG9, ATP6AP1, ATP6AP2, B3GLCT, B4GALT1, CAD, CAMLG, COG1, COG2, COG3, COG4, COG5, COG6, COG7, COG8, DDOST, DHRSX, DOLK, DPAGT1, DPM1, DPM2, DPM3, EDEM3, FCSK, FUT8, GALNT2, GET4, MAGT1, MGAT2, MPDU1, MPI, NUS1, PGM1, PMM2, RFT1, SLC35A1, SLC35A2, SLC35C1, SLC37A4, SLC39A8, SRD5A3, SSR4
- STT3A, STT3B, STX5, TMEM165, VMA12, VMA22